Reaction: Pheophorbide a = methyl formate + pyropheophorbide a
Not balanced or not checked.
Compounds:
- Pheophorbide a (MNXM1364549; seedM:cpd18004), C35H35N4O5, charge -1, SMILES CC=C1C(C)=C2/C=C3\N=C(C4=C(C(=O)OC)C(=O)C5=C4NC(=C5C)/C=C4\N=C(/C=C/1N2)C(C)=C4CC)[C@@H](CCC(=O)[O-])[C@@H]3C
- methyl formate (MNXM149108; chebi:77699), C2H4O2, charge 0, SMILES COC=O
- pyropheophorbide a (MNXM733061; chebi:58742), C33H33N4O3, charge -1, SMILES C=CC1=C(C)/C2=C/C3=N/C(=C4/CC(=O)C5=C4NC(=C5C)/C=C4\N=C(/C=C/1N2)C(C)=C4CC)[C@@H](CCC(=O)[O-])[C@@H]3C

The same reaction in each source database:
- ModelSEED: 3 H+ + Pheophorbide a = Pyropheophorbide a + methyl formate

Names: pheophorbide demethoxycarbonylase; R_PHPHBDDMC

Source identifiers: ModelSEED rxn35408
MetaNetX MNXR180940
